Kinetic measurements of one enzymatic reaction
Arabidopsis thaliana: ent-kaurene monooxygenase (EC 1.14.14.86), KO (Q93ZB2). Source: Characterization of the kaurene oxidase CYP701A3, a multifunctional cytochrome P450 from gibberellin biosynthesis (PMID 20698828).
  forward direction; rate law Michaelis-Menten; recombinant; pH 8; concentration(NADPH) 5e-05 M, kcat/Km(ent-Kaurene) 66.67 ± 16.67 l g^-1 s^-1, kcat 1.333e-07 ± 5e-08 mol s^-1 g^-1, Km(ent-Kaurene) 1.8e-06 ± 6e-07 M, concentration(ent-Kaurene) 0 to 0.00015 M

Reaction: H+ + NADPH + O2 + ent-Kaurene <-> H2O + NADP+ + Kaur-16-en-18-ol (SABIO-RK)